Target: KLK6
Organism: Homo sapiens
Identifier: Q92876
Protein name: Kallikrein-6

Regulation collected from pathway and interaction resources:
- FOS (Protein c-Fos) induces transcription of KLK6 [ExTRI, HOCOMOCO, NTNU.Curated, PAZAR, DoRothEA confidence C; PMID 9495317]
- FOSB+JUN complex induces transcription of KLK6 [ExTRI, NTNU.Curated; PMID 9495317]
- FOSB+JUNB complex induces transcription of KLK6 [ExTRI, NTNU.Curated; PMID 9495317]
- FOSB+JUND complex induces transcription of KLK6 [ExTRI, NTNU.Curated; PMID 9495317]
- FOSL1+JUN complex induces transcription of KLK6 [ExTRI, NTNU.Curated; PMID 9495317]
- FOSL1+JUNB complex induces transcription of KLK6 [ExTRI, NTNU.Curated; PMID 9495317]
- FOSL1+JUND complex induces transcription of KLK6 [ExTRI, NTNU.Curated; PMID 9495317]
- FOSL2+JUN complex induces transcription of KLK6 [ExTRI, NTNU.Curated; PMID 9495317]
- FOSL2+JUNB complex induces transcription of KLK6 [ExTRI, NTNU.Curated; PMID 9495317]
- FOSL2+JUND complex induces transcription of KLK6 [ExTRI, NTNU.Curated; PMID 9495317]
- FOS+JUN complex induces transcription of KLK6 [ExTRI, NTNU.Curated; PMID 9495317]
- FOS+JUNB complex induces transcription of KLK6 [ExTRI, NTNU.Curated; PMID 9495317]
- FOS+JUND complex induces transcription of KLK6 [ExTRI, NTNU.Curated; PMID 9495317]
- JUN complex induces transcription of KLK6 [ExTRI, NTNU.Curated; PMID 9495317]
- JUN (Transcription factor Jun) induces transcription of KLK6 [NTNU.Curated; PMID 9495317]
- JUNB complex induces transcription of KLK6 [ExTRI, NTNU.Curated; PMID 9495317]
- JUNB+JUND complex induces transcription of KLK6 [ExTRI, NTNU.Curated; PMID 9495317]
- JUND complex induces transcription of KLK6 [ExTRI, NTNU.Curated; PMID 9495317]
- JUN+JUNB complex induces transcription of KLK6 [ExTRI, NTNU.Curated; PMID 9495317]
- JUN+JUND complex induces transcription of KLK6 [ExTRI, NTNU.Curated; PMID 9495317]
- hsa-let-7f-5p targets the mRNA of KLK6 [miRTarBase; PMID 18627289]
- Binding partners, no direction known: APP [HINT, IntAct; PMID 12878203, 29934309, 32814053]

Intercellular roles and location: extracellular, intracellular, ligand, receptor, secreted, secreted enzyme, secreted peptidase